Candidate Homo sapiens genes, from OCR of the figure and alias matching: APC, CTNNB1, LRP6, CAT, NIN, LRP5

Caption: Model of Rad6B/β-catenin regulation in breast cancer cells with autocrine Wnt activity. Activation of the canonical Wnt pathway is regulated by Wnt ligand interactions with Wnt receptors Frizzled (FZD) and coreceptors LRP5/6 at the cell surface, and culminates in β-catenin stabilization by preventing its recruitment into the APC/Axin/GSK3 destruction complex. Rad6B transcription is induced by β-catenin, and Rad6B in turn stabilizes β-catenin by mediating K63 linked polyubiqitin modifications that render β-catenin insensitive to proteasomal degradation. Rad6B silencing disrupts the positive feedback loop between Rad6B expression and β-catenin stabilization with resultant decrease in ubiquitinated β-catenin and β-catenin transcriptional activity. The Rad6B induced β-catenin stabilization occurs downstream of Wnt activation and requires LRP6 mediated protection of β-catenin from incorporation into the destruction complex, as inhibition of LRP6 function in Rad6B overexpressors prevents β-catenin stabilization with resultant decreases in Rad6B expression.
Paper: Rad6B acts downstream of Wnt signaling to stabilize β-catenin: Implications for a novel Wnt/β-catenin target. Brigitte Gerard, et al. J Mol Signal. 2011;6:6-6. PMC3161051, F7
Pathway figure: Rad6B/Beta-catenin regulation in breast cancer cells with autocrine Wnt activity
